MNXR101644: Mannosyl-oligosaccharide 1,2-alpha-mannosidase, Golgi apparatus

Reaction: D-mannose + (alpha-D-mannosyl)5-beta-D-mannosyl-diacetylchitobiosyl-L-asparagine (protein) = (alpha-D-mannosyl)6-beta-D-mannosyl-diacetylchitobiosyl-L-asparagine (protein) + H2O
Not balanced or not checked.
Compounds:
- D-mannose (MNXM1364107; chebi:4208), C6H12O6, charge 0, SMILES OC[C@H]1OC(O)[C@@H](O)[C@@H](O)[C@@H]1O
- (alpha-D-mannosyl)5-beta-D-mannosyl-diacetylchitobiosyl-L-asparagine (protein) (MNXM7932; biggM:m5masnC)
- (alpha-D-mannosyl)6-beta-D-mannosyl-diacetylchitobiosyl-L-asparagine (protein) (MNXM9451; biggM:m6masnA)
- H2O (WATER; mnx:WATER), H2O, charge 0, SMILES [H]O[H]

The same reaction in each source database:
- BiGG MM6ag (Mannosyl-oligosaccharide 1,2-alpha-mannosidase, Golgi apparatus): (alpha-D-mannosyl)5-beta-D-mannosyl-diacetylchitobiosyl-L-asparagine (protein) + D-Mannose = H2O H2O + (alpha-D-mannosyl)6-beta-D-mannosyl-diacetylchitobiosyl-L-asparagine (protein)
